MNXR146609: Tyrosinase 2

Reaction: 2 indole-5,6-quinone-2-carboxylate + 2 H2O = 2 5,6-dihydroxyindole-2-carboxylate + O2
Mass and charge balanced.
Compounds:
- indole-5,6-quinone-2-carboxylate (MNXM6292; chebi:177869), C9H4NO4, charge -1, SMILES O=C([O-])C1=CC2=CC(=O)C(=O)C=C2N1
- H2O (WATER; mnx:WATER), H2O, charge 0, SMILES [H]O[H]
- 5,6-dihydroxyindole-2-carboxylate (MNXM726107; chebi:16875), C9H6NO4, charge -1, SMILES O=C([O-])C1=CC2=CC(O)=C(O)C=C2N1
- O2 (MNXM735438; chebi:15379), O2, charge 0, SMILES O=O
EC numbers: 1.14.18.-

The same reaction in each source database:
- BiGG TYRASE2 (Tyrosinase 2): 2 H2O H2O + 2 5,6-Indolequinone-2-carboxylic acid = O2 O2 + 2 5,6-Dihydroxyindole-2-carboxylate
- KEGG R08965 (5,6-dihydroxyindole-2-carboxylate:oxygen oxidoreductase): 2 5,6-Dihydroxyindole-2-carboxylate + Oxygen <=> 2 5,6-Indolequinone-2-carboxylic acid + 2 H2O
- Rhea 68388: 2 5,6-dihydroxyindole-2-carboxylate + O2 = 2 indole-5,6-quinone-2-carboxylate + 2 H2O
- ModelSEED rxn14143 (5,6-Dihydroxyindole-2-carboxylate:oxygen oxidoreductase; R08965): O2 + 2 DHICA = 2 H2O + 2 5,6-Indolequinone-2-carboxylic acid
